Schematic of PM2
PM2
.5 Induce Endothelial‐Mesenchymal Transition and Cardiac Fibrosis via the NCOA4‐Mediated Ferritinophagy. Qinglin Sun, et al. Adv Sci (Weinh). 2025 Dec;12(45). PMC12677608, F8

The schematic of PM2.5‐promote the EndMT and cardiac fibrosis by triggering iron homeostatic imbalance. PM2.5 derived Fe‐containing particles accumulate in endothelial cells and interact with NCOA4, promoting ferritinophagy. This process leads to the degradation of FTH1, releasing Fe2+ and disrupting intracellular iron homeostasis. Elevated iron levels trigger mitochondrial dysfunction, increased ROS production, and lipid peroxidation. Furthermore, PM2.5‐induced ferritinophagy stimulates EndMT via the NCOA4/KLF5 signaling pathway. Endothelial cells secrete increased levels of TGF‐β1, which influences the phenotype transformation of cardiac fibroblasts. These fibroblasts proliferate and deposit extracellular matrix, ultimately driving cardiac fibrosis and dysfunction

Possible Homo sapiens genes, matched automatically to the figure's text: NCOA4, FTH1, KLF5
Possible Mus musculus genes, matched automatically to the figure's text: Ncoa4, Fth1, am, Klf5
